Relations of Homo sapiens RPL23AP52 in Comparative Toxicogenomics Database, through Pathway Commons

RPL23AP52 is affected by aristolochic acid A [PMID 33212167].